Pathway figure: NAD+ metabolism is compartmentalized
Paper: PMC5111721
Text mining of the figure suggests these Homo sapiens genes: NMNAT2, NAMPT, SIRT2, NMNAT1, SIRT1, SIRT6, SIRT3, SIRT4, SIRT5
